Operon: cueR to yhdP operon
Species: Bacillus subtilis 168
Database: SubtiWiki

Genes in order:
1. cueR
2. yhdP
